Source: MetaCyc pathway diagram

Processes:
1. 2 a reduced [NapC protein] [outer membrane-bounded periplasmic space] + nitrate [outer membrane-bounded periplasmic space] + 2 H+ [outer membrane-bounded periplasmic space] => 2 an oxidized [NapC protein] [outer membrane-bounded periplasmic space] + nitrite [outer membrane-bounded periplasmic space] + H2O [outer membrane-bounded periplasmic space]
   catalysed by: periplasmic nitrate reductase (cytochrome) (NapB, NapA); Nap (NapA, NapB)
2. 6 a reduced c-type cytochrome [extracellular region] + nitrite [extracellular region] + 8 H+ [extracellular region] => 2 H2O [extracellular region] + ammonium [extracellular region] + 6 an oxidized c-type cytochrome [extracellular region]
   catalysed by: NrfA [outer membrane-bounded periplasmic space]; Otr [outer membrane-bounded periplasmic space]

This is the pathway nitrate reduction IV (dissimilatory)

Identifier: PWY-5674
